beta-D-ManNAc-(1->3)-beta-D-ManNAc-(1->4)-beta-D-ManNAc-(1->4)-alpha-D-GlcNAc-PP-Und (cpd47364) in ModelSEED biochemistry

formula C87H142N4O27P2, charge -2, mass 1738.037; SMILES CC(=O)N[C@@H]1[C@H](O[C@H]2[C@H](O)[C@@H](NC(C)=O)[C@@H](OP(=O)([O-])OP(=O)([O-])OC/C=C(/C)CC/C=C(/C)CC/C=C(/C)CC/C=C(/C)CC/C=C(/C)CC/C=C(/C)CC/C=C(/C)CC/C=C(/C)CC/C=C(\C)CC/C=C(\C)CCC=C(C)C)O[C@@H]2CO)O[C@H](CO)[C@@H](O[C@@H]2O[C@H](CO)[C@@H](O)[C@H](O[C@@H]3O[C@H](CO)[C@@H](O)[C@H](O)[C@@H]3NC(C)=O)[C@@H]2NC(C)=O)[C@@H]1O; InChIKey MENYVTICYHRRQC-QUIUYHOYSA-L

Synonyms: N-acetyl-beta-D-mannosaminyl-(1->3)-N-acetyl-beta-D-mannosaminyl-(1->4)-N-acetyl-beta-D-mannosaminyl-(1->4)-N-acetyl-alpha-D-glucosaminyl-diphospho-ditrans,octacis-undecaprenol

MetaCyc CPD-24020

Formed in:
- 2 UDP-N-acetyl-D-mannosamine + N-Acetyl-beta-D-mannosaminyl-1,4-N-acetyl-D- glucosaminyldiphosphoundecaprenol <=> 2 UDP + 2 H+ + beta-D-ManNAc-(1->3)-beta-D-ManNAc-(1->4)-beta-D-ManNAc-(1->4)-alpha-D-GlcNAc-PP-Und (rxn60656)
Consumed in:
- 2 UDP-N-acetyl-D-mannosamine + beta-D-ManNAc-(1->3)-beta-D-ManNAc-(1->4)-beta-D-ManNAc-(1->4)-alpha-D-GlcNAc-PP-Und <=> 2 UDP + 2 H+ + [beta-D-ManNAc-(1->3)-beta-D-ManNAc-(1->4)]nbeta-D-ManNAc-(1->3)-beta-D-ManNAc-(1->4)-beta-D-ManNAc-(1->4)-alpha-D-GlcNAc-PP-Und (rxn58511)